USP15: innate immunity interactions
Curated in InnateDB. Organism: Homo sapiens.

- GRK5 physically associates with USP15 (physical association). pull down, epithelial cell, breast adenocarcinoma cell line, PMID 22952844